Insulin signalling and glucose transport in the ovary and ovarian function during the ovarian cycle
Insulin signalling and glucose transport in the ovary and ovarian function during the ovarian cycle. Joëlle Dupont, et al. Biochem J. 2016 Jun 1;473(11):1483-1501. PMC4888492, F2

Insulin signalling through Akt1 and FOXO1 can enhance FSH-stimulated steroidogenesis and, similarly, FSH acting through Akt1 can enhance insulin-stimulated glucose transport leading to increased flux through the hexosamine pathway and to the inhibition of aromatase. Thus insulin can interact with FSH to stimulate P4 and inhibit E2 production. Likewise, FSH acting via mTOR and/or ERK can enhance cell proliferation and protein synthesis, cell proliferation and, acting via Akt1 and FOXO3a, it can inhibit apoptosis. The FSH-stimulated FOXO1 pathway appears to have stage -specific effects in follicles; in small follicles granulosa cell proliferation is stimulated, in antral follicles it is steroidogenesis that is stimulated and, at ovulation, atresia is stimulated in non-ovulatory follicles. Stimulatory connections are shown in black and inhibitory ones are shown in red.

Automatic matches of the figure's words to Homo sapiens gene names (unchecked): IRS1, PDK1, GRB2, PTEN, AKT3, AKT1, TGFA, MTOR, IGFBP1
